Gpx8: innate immunity interactions
Curated in InnateDB. Organism: Mus musculus.

- Stat4 interacts with Gpx8 (transcriptional regulation; Gpx8 dna). chromatin immunoprecipitation array, CD4-positive helper T cell, PMID 19710469